Pathway figure: Diagrammatic representation of the EGF signaling pathway
Paper: Epidermal Growth Factor Pathway Signaling in Drosophila Embryogenesis: Tools for Understanding Cancer. Jay B. Lusk, et al. Cancers (Basel). 2017 Feb;9(2):16. PMC5332939, Figure 1
Candidate Homo sapiens genes, from OCR of the figure and alias matching: EGFR, GRB2, STAR

Caption: Diagrammatic representation of the EGF signaling pathway. Question marks refer to the still unknown mechanism of Sprouty action.
